MNXR186046: 7beta-hydroxy-sandaracopimradiene hydroxylase

Reaction: oryzalexin D (MNXM146211) + Flavin (MNXM729101) + H2O (WATER) = 7beta-hydroxy-ent-sandaracopimaradiene (MNXM147881) + Reduced flavin (MNXM728242) + O2 (MNXM735438)
Not balanced or not checked.
Compounds:
- oryzalexin D (MNXM146211; chebi:78256), C20H32O2, charge 0, SMILES C=C[C@@]1(C)C=C2[C@@H](CC1)[C@]1(C)CC[C@@H](O)C(C)(C)[C@H]1C[C@@H]2O
- Flavin (MNXM729101; seedM:cpd11630), C12H9N4O2*, charge 0, SMILES [*]N1C2=CC(C)=C(C)C=C2N=C2C(=O)NC(=O)N=C21
- H2O (WATER; mnx:WATER), H2O, charge 0, SMILES [H]O[H]
- 7beta-hydroxy-ent-sandaracopimaradiene (MNXM147881; metacycM:CPD-16627), C20H32O, charge 0, SMILES C=C[C@@]1(C)C=C2[C@@H](CC1)[C@]1(C)CCCC(C)(C)[C@H]1C[C@@H]2O
- Reduced flavin (MNXM728242; seedM:cpd21035), C12H11N4O2*, charge 0, SMILES [*]N1C2=CC(C)=C(C)C=C2NC2C(=O)NC(=O)N=C21
- O2 (MNXM735438; chebi:15379), O2, charge 0, SMILES O=O

The same reaction in each source database:
- ModelSEED rxn44999 (7beta-hydroxy-sandaracopimradiene hydroxylase): O2 + Reduced flavin + 7beta-hydroxy-ent-sandaracopimaradiene = H2O + H+ + Flavin + oryzalexin D
